Curated chemical-gene interactions, Comparative Toxicogenomics Database
Organism: organism not stated

Interactions in context:
- [CAT protein co-treated with Polyethylene Glycols] inhibits the reaction [the compound results in increased abundance of Reactive Oxygen Species] (PMID 21135414)
- [[CAT protein co-treated with Polyethylene Glycols] inhibits the reaction [the compound results in increased abundance of Reactive Oxygen Species]] inhibits the reaction [the compound results in increased phosphorylation of and results in increased activity of MAPK1 protein] (PMID 21135414)
- [[CAT protein co-treated with Polyethylene Glycols] inhibits the reaction [the compound results in increased abundance of Reactive Oxygen Species]] inhibits the reaction [the compound results in increased phosphorylation of and results in increased activity of MAPK3 protein] (PMID 21135414)
- [[CAT protein co-treated with Polyethylene Glycols] inhibits the reaction [the compound results in increased abundance of Reactive Oxygen Species]] inhibits the reaction [the compound results in increased phosphorylation of and results in increased activity of MAPK8 protein] (PMID 21135414)
- [[CAT protein co-treated with Polyethylene Glycols] inhibits the reaction [the compound results in increased abundance of Reactive Oxygen Species]] inhibits the reaction [the compound results in increased phosphorylation of and results in increased activity of MAPK9 protein] (PMID 21135414)

Compound: 2,3,5-(triglutathion-S-yl)hydroquinone (MeSH C078765)
